MNXR169639: reaction in the MetaNetX namespace

Reaction: (5S,12S)-dihydroxy-(6E,10E,12E,14Z)-eicosatetraenoate + NADP(+) = 12-oxo-(5S)-hydroxy-(6E,8E,10E,14Z)-eicosatetraenoate + H(+) + NADPH
Mass and charge balanced.
Compounds:
- (5S,12S)-dihydroxy-(6E,10E,12E,14Z)-eicosatetraenoate (MNXM1368585; chebi:133975), C20H31O4, charge -1, SMILES CCCCC/C=C\C[C@H](O)/C=C/C=C/C=C/[C@@H](O)CCCC(=O)[O-]
- NADP(+) (MNXM5; chebi:58349), C21H25N7O17P3, charge -3, SMILES NC(=O)C1=CC=C[N+]([C@@H]2O[C@H](COP(=O)([O-])OP(=O)([O-])OC[C@H]3O[C@@H](N4C=NC5=C4N=CN=C5N)[C@H](OP(=O)([O-])[O-])[C@@H]3O)[C@@H](O)[C@H]2O)=C1
- 12-oxo-(5S)-hydroxy-(6E,8E,10E,14Z)-eicosatetraenoate (MNXM162619; chebi:133974), C20H29O4, charge -1, SMILES CCCCC/C=C\CC(=O)/C=C/C=C/C=C/[C@@H](O)CCCC(=O)[O-]
- H(+) (MNXM1; mnx:PROTON), H, charge 1, SMILES [H+]
- NADPH (MNXM738702; chebi:57783), C21H26N7O17P3, charge -4, SMILES NC(=O)C1=CN([C@@H]2O[C@H](COP(=O)([O-])OP(=O)([O-])OC[C@H]3O[C@@H](N4C=NC5=C4N=CN=C5N)[C@H](OP(=O)([O-])[O-])[C@@H]3O)[C@@H](O)[C@H]2O)C=CC1

The same reaction in each source database:
- Rhea 51212: (5S,12S)-dihydroxy-(6E,10E,12E,14Z)-eicosatetraenoate + NADP(+) = 12-oxo-(5S)-hydroxy-(6E,8E,10E,14Z)-eicosatetraenoate + NADPH + H(+)
